Fresolimumab (USAN/INN)
KEGG drug D09620

Properties:
- Formula: C6392H9926N1698O2026S44
- Exact mass: 144297.3591
- Mol weight: 144386.31
- Type: Peptide Monoclonal antibody
- Sequence: (Heavy chain) QVQLVQSGAE VKKPGSSVKV SCKASGYTFS SNVISWVRQA PGQGLEWMGG VIPIVDIANY AQRFKGRVTI TADESTSTTY MELSSLRSED TAVYYCASTL GLVLDAMDYW GQGTLVTVSS ASTKGPSVFP LAPCSRSTSE STAALGCLVK DYFPEPVTVS WNSGALTSGV HTFPAVLQSS GLYSLSSVVT VPSSSLGTKT YTCNVDHKPS NTKVDKRVES KYGPPCPSCP APEFLGGPSV FLFPPKPKDT LMISRTPEVT CVVVDVSQED PEVQFNWYVD GVEVHNAKTK PREEQFNSTY RVVSVLTVLH QDWLNGKEYK CKVSNKGLPS SIEKTISKAK GQPREPQVYT LPPSQEEMTK NQVSLTCLVK GFYPSDIAVE WESNGQPENN YKTTPPVLDS DGSFFLYSRL TVDKSRWQEG NVFSCSVMHE ALHNHYTQKS LSLSLGK (Light chain) ETVLTQSPGT LSLSPGERAT LSCRASQSLG SSYLAWYQQK PGQAPRLLIY GASSRAPGIP DRFSGSGSGT DFTLTISRLE PEDFAVYYCQ QYADSPITFG QGTRLEIKRT VAAPSVFIFP PSDEQLKSGT ASVVCLLNNF YPREAKVQWK VDNALQSGNS QESVTEQDSK DSTYSLSSTL TLSKADYEKH KVYACEVTHQ GLSSPVTKSF NRGEC (Disulfide bridge: H22-H96, H147-H203, H261-H321, H367-H425, H226-H'226, H229-H'229, L23-L89, L135-L195, H134-L215)

Efficacy:
- Immunomodulator, Anti-transforming growth factor beta antibody

Targets:
- TGFB

Pathways of the targets:
- MAPK signaling pathway (hsa04010)
- Cytokine-cytokine receptor interaction (hsa04060)
- TGF-beta signaling pathway (hsa04350)

Classification:
- Target-based classification of drugs > Signaling molecules and receptors > Cytokines > Transforming growth factors (RSTK-binding) > TGFB

Comment:
- Idiopathic pulmonary fibrosis, focal segmental glomerulosclerosis, and cancer

Cross-references:
- CAS: 948564-73-6
- PubChem: 124490360
